One subsystem of iJB785, a genome-scale metabolic model of Synechococcus elongatus PCC 7942: 7 reactions and 7 genes.

reaction | equation | compartment | EC | gene rule | PMID
Erythrose 4-phosphate dehydrogenase | D-Erythrose 4-phosphate + H2O + NAD+ -> 4-Phospho-D-erythronate + 2 H+ + NADH | cytosol | 1.2.1.72 | SYNPCC7942_RS01250 or SYNPCC7942_RS09840 | -
Erythronate 4-phosphate (4per) dehydrogenase | 4-Phospho-D-erythronate + NAD+ -> H+ + NADH + 2-Oxo-3-hydroxy-4-phosphobutanoate | cytosol | 1.1.1.290 | SYNPCC7942_RS08150 | -
O-Phospho-4-hydroxy-L-threonine:2-oxoglutarate aminotransferase | L-Glutamate + 2-Oxo-3-hydroxy-4-phosphobutanoate <-> 2-Oxoglutarate + O-Phospho-4-hydroxy-L-threonine | cytosol | 2.6.1.52 | SYNPCC7942_RS10975 | -
4-hydroxythreonine-4-phosphate dehydrogenase | NAD+ + O-Phospho-4-hydroxy-L-threonine -> 2-Amino-3-phosphonopropanoate + H+ + NADH | cytosol | - | SYNPCC7942_RS04160 | -
2-Amino-3-oxo-4-phosphonooxybutyrate decarboxylation (spontaneous) | 2-Amino-3-phosphonopropanoate + H+ -> 3-Amino-2-oxopropyl phosphate + CO2 | cytosol | - | - | -
Pyridoxine 5'-phosphate synthase | 3-Amino-2-oxopropyl phosphate + 1-deoxy-D-xylulose 5-phosphate <-> 2 H2O + H+ + Pyridoxine 5'-phosphate + Phosphate | cytosol | - | SYNPCC7942_RS06115 | -
Pyridoxine 5'-phosphate oxidase | O2 + Pyridoxine 5'-phosphate <-> Hydrogen peroxide + Pyridoxal 5'-phosphate | cytosol | 1.4.3.5 | SYNPCC7942_RS00345 | -

Genes: SYNPCC7942_RS10975, SYNPCC7942_RS08150, SYNPCC7942_RS00345, SYNPCC7942_RS06115, SYNPCC7942_RS04160, SYNPCC7942_RS01250, SYNPCC7942_RS09840

Subsystem: Cofactor biosynthesis: Vitamin B6